Organism: Homo sapiens

Steps in order:

Step 1: SREBP1A,1C,2 binds the FDFT1 promoter
SP1 + FDFT1 gene + NF-Y + SREBP1A,1C,2 dimer → SREBP1A,1C,2:NF-Y:SP1:FDFT1 gene
Takes place in: nucleoplasm
SREBP1A/1C/2 (SREBF1A/1C/2), together with NF-Y and SP1, bind and transactivate the promoter of the FDFT1 gene (Inoue et al. 1998, Pai et al. 1998, Reed et al. 2008, Rome et al. 2008). SREBP2 activates FDFT1 more strongly than does SREBP1A (Pai et al. 1998).
Where:
  NF-Y = complex of NFYC, NFYA, NFYB
  SREBP1A,1C,2 dimer = complex of 2 SREBF1A,1C,2 cleaved by S2P
  SREBF1A,1C,2 cleaved by S2P = any of SREBF1-1(1-490), SREBF1-3, SREBF2(1-484)
  SREBP1A,1C,2:NF-Y:SP1:FDFT1 gene = complex of SP1, FDFT1 gene, NF-Y, SREBP1A,1C,2 dimer
PMID: 18559965, 18654640, 9604010, 9748295
Follows, from another pathway: SREBP1A,1C,2:Importin beta-1 dissociates
Leads to: step 2

Step 2: Expression of Farnesyldiphosphate Farnesyltransferase (FDFT1, Squalene Synthase)
FDFT1 gene [nucleoplasm] → FDFT1 [endoplasmic reticulum membrane]
Activated by: SREBP1A,1C,2:NF-Y:SP1:FDFT1 gene [nucleoplasm] | PPARA:RXRA Coactivator complex [nucleoplasm]
The FDFT1 gene is transcribed to yield mRNA and the mRNA is translated to yield protein.
Where:
  PPARA:RXRA Coactivator complex = complex of Activated PPARA:RXRA, TBL1X, TBL1XR1, Coactivators of PPARalpha
  Activated PPARA:RXRA = complex of PPARA:fatty acid (Activated PPARA), RXRA, Peroxisome Proliferator Receptor Element (PPRE)
  PPARA:fatty acid (Activated PPARA) = complex of Ligands of PPARA, PPARA
  Ligands of PPARA = any of ALA, AA, EPA, LINA, Palm
  ALA = alpha-linolenic acid
  AA = arachidonate
  EPA = all-cis-5,8,11,14,17-icosapentaenoate
  LINA = linoleic acid
  Palm = hexadecanoate
  Coactivators of PPARalpha = any of CREBBP, CARM1, MED1, NCOA1, NCOA2, NCOA6, HELZ2, SMARCD3, TGS1, CHD9, BIL
  BIL = bilirubin(2-)
PMID: 7685352
Follows, from another pathway: Fatty acid ligands activate PPARA

Step 3: SREBP1A,2 binds the CYP51A1 promoter
SP1 + NF-Y + SREBP1A,2 dimer + CYP51A1 gene → SREBP1A,2:NF-Y:SP1:CYP51A1 gene
Takes place in: nucleoplasm
SREBP1A (SREBF1A) or SREBP2, together with NF-Y and SP1, bind and transactivate the promoter of the CYP51A1 gene (Pai et al. 1998, Reed et al. 2008, Rome et al. 2008). SREBP1A and SREBP2 activate CYP51A1 equally (Pai et al. 1998).
Where:
  SREBP1A,2 dimer = complex of 2 SREBF1A,2
  SREBF1A,2 = any of SREBF1-1(1-490), SREBF2(1-484)
  SREBP1A,2:NF-Y:SP1:CYP51A1 gene = complex of SP1, NF-Y, SREBP1A,2 dimer, CYP51A1 gene
PMID: 18559965, 18654640, 9748295
Follows, from another pathway: SREBP1A,1C,2:Importin beta-1 dissociates
Leads to: step 4

Step 4: Expression of Lanosterol Demethylase (CYP51A1)
CYP51A1 gene [nucleoplasm] → CYP51A1 [endoplasmic reticulum membrane]
Activated by: SREBP1A,2:NF-Y:SP1:CYP51A1 gene [nucleoplasm]
The CYP51A1 gene is transcribed to yield mRNA and the mRNA is translated to yield protein.
SREBF1A (SREBP1A) and SREBF2 (SREBP2) bind the promoter of the Lanosterol Demethylase (CYP51A1) gene and enhance transcription (Pai et al. 1998, Sakakura et al. 2001, Halder et al. 2002, Reed et al. 2008, reviewed in Horton et al. 2002).
PMID: 8619637

Step 5: SREBP1A,2 binds the DHCR7 promoter
SP1 + DHCR7 gene + NF-Y + SREBP1A,2 dimer → SREBP1A,2:NF-Y:SP1:DHCR7 gene
Takes place in: nucleoplasm
SREBP1A (SREBF1A) and SREBP2, together with NF-Y and SP1, bind and transactivate the promoter of the DHCR7 gene (Reed et al. 2008).
Where:
  SREBP1A,2:NF-Y:SP1:DHCR7 gene = complex of SP1, DHCR7 gene, NF-Y, SREBP1A,2 dimer
PMID: 18654640
Follows, from another pathway: SREBP1A,1C,2:Importin beta-1 dissociates
Leads to: step 6

Step 6: Expression of 7-Dehydrocholesterol Reductase (DHCR7)
DHCR7 gene [nucleoplasm] → DHCR7 [endoplasmic reticulum membrane]
Activated by: SREBP1A,2:NF-Y:SP1:DHCR7 gene [nucleoplasm]
The DHCR7 gene is transcribed to yield mRNA and the mRNA is translated to yield protein.
SREBF1A (SREBP1A) and SREBF2 (SREBP2) bind the promoter of the 7-Dehydrocholesterol Reductase (DHCR) gene and enhance transcription (Sakakura et al. 2001, Reed et al. 2008, reviewed in Horton et al. 2002).
PMID: 9634533

Step 7: SREBP1A,1C binds the GPAM promoter
SREBP1A,1C dimer + GPAM gene + NF-Y → SREBP1A,1C:NF-Y:GPAM gene
Takes place in: nucleoplasm
SREBP1A (SREBF1A) or SREBP1C bind and transactivate promoter II of the GPAM gene (Harada et al. 2012). Promoter II is active in lipogenic tissues. As inferred from mouse, NF-Y also binds the GPAM promoter with SREBP1A/1C.
Where:
  SREBP1A,1C dimer = complex of 2 SREBF1A,C
  SREBF1A,C = any of SREBF1-1(1-490), SREBF1-3
  SREBP1A,1C:NF-Y:GPAM gene = complex of SREBP1A,1C dimer, GPAM gene, NF-Y
PMID: 22634312
Follows, from another pathway: SREBP1A,1C,2:Importin beta-1 dissociates
Leads to: step 8

Step 8: Expression of Glycerol-3-phosphate Acyltransferase (GPAM, GPAT)
GPAM gene [nucleoplasm] → GPAM(1-828) [mitochondrial outer membrane]
Activated by: SREBP1A,1C:NF-Y:GPAM gene [nucleoplasm]
The GPAM gene is transcribed to yield mRNA and the mRNA is translated to yield protein.
As inferred from mouse, SREBF1A (SREBP1A) and SREBF1C (SREBP1C) bind the promoter of the Glycerol-3-phosphate acyltransferase gene (GPAM, GPAT) and enhance transcription (Ericsson et al. 1997, Shimano et al. 1999, Griffin et al. 2007, Yoshida et al. 2009, reviewed in Horton et al. 2002).
PMID: 20719759

Step 9: SREBP1A,1C binds the FASN promoter
SREBP1A,1C dimer + SP1 + NF-Y + FASN gene → SREBP1A,1C:NF-Y:SP1:FASN gene
Takes place in: nucleoplasm
SREBP1A (SREBF1A) or SREBP1C, together with NF-Y and SP1, bind and transactivate the promoter of the FASN gene (Bennett et al. 1995, Pai et al. 1998, Xiong et al. 2000, Amemiya-Kudo et al. 2002, Shin et al. 2007, Choi et al. 2008, Rome et al. 2008). NF-Y is required for response to cholesterol (Xiong et al. 2000). SREBP1A activates FASN more strongly than does SREBP1C or SREBP2 (Pai et al. 1998, Amemiya-Kudo et al. 2002).
Where:
  SREBP1A,1C:NF-Y:SP1:FASN gene = complex of SREBP1A,1C dimer, SP1, NF-Y, FASN gene
PMID: 18559965, 17449569, 9748295, 18682402, 10759542, 12177166, 7592729
Follows, from another pathway: SREBP1A,1C,2:Importin beta-1 dissociates
Leads to: step 10

Step 10: Expression of Fatty Acid Synthase (FASN)
FASN gene [nucleoplasm] → FASN [cytosol]
Activated by: SREBP1A,1C:NF-Y:SP1:FASN gene [nucleoplasm]
The FASN gene is transcribed to yield mRNA and the mRNA is translated to yield protein.
SREBF1A (SREBP1A) and SREBF1C (SREBP1C) bind the promoter of the fatty acid synthase gene (FASN) and enhance transcription (Bennett et al. 1995, Magana and Osborne 1996, Shimano et al. 1996, Boizard et al. 1998, Foretz et al. 1999, Shimano et al. 1999, Amemiya-Kudo et al. 2002, Griffin et al. 2007, Choi et al. 2008, Rome et al. 2008, reviewed in Horton et al. 2002). The enhancer activity of SREBF1 requires simultaneous binding of NF-Y and SP1 to the promoter (Xiong et al. 2000).
PMID: 7567999

Step 11: SREBP1A,1C,2 binds the TM7SF2 promoter
TM7SF2 gene + NF-Y + SREBP1A,1C,2 dimer → SREBP1A,1C,2:NF-Y:TM7SF2 gene
Takes place in: nucleoplasm
SREBP2 (SREBF2) binds and transactivates an unusual sterol regulatory element in the promoter of the TM7SF2 gene (Schiavoni et al. 2010). NF-Y binds the promoter and is important for activation by SREBP2. SREBP1A and SREBP1C can also bind the TM7SF2 promoter (Reed et al. 2008, Rome et al. 2008).
Where:
  SREBP1A,1C,2:NF-Y:TM7SF2 gene = complex of TM7SF2 gene, NF-Y, SREBP1A,1C,2 dimer
PMID: 18559965, 20138239, 18654640
Follows, from another pathway: SREBP1A,1C,2:Importin beta-1 dissociates
Leads to: step 12

Step 12: Expression of TM7SF2
TM7SF2 gene [nucleoplasm] → TM7SF2 [endoplasmic reticulum membrane]
Activated by: SREBP1A,1C,2:NF-Y:TM7SF2 gene [nucleoplasm]
The TM7SF2 gene is transcribed to yield mRNA and the mRNA is translated to yield protein.
SREBF2 (SREBP2) binds the promoter of the TM7SF2 gene and enhances transcription (Bennati et al. 2006, Schiavone et al. 2010).
PMID: 20138239

Step 13: SREBP1A,2 binds the MVD promoter
MVD gene + SREBP1A,2 dimer → SREBP1A,2:MVD gene
Takes place in: nucleoplasm
SREBP1A (SREBF1A) or SREBP2 binds and transactivates the promoter of the MVD gene (Rome et al. 2008).
Where:
  SREBP1A,2:MVD gene = complex of MVD gene, SREBP1A,2 dimer
PMID: 18559965
Follows, from another pathway: SREBP1A,1C,2:Importin beta-1 dissociates
Leads to: step 14

Step 14: Expression of Diphosphomevalonate Decarboxylase (MVD)
MVD gene [nucleoplasm] → MVD [cytosol]
Activated by: SREBP1A,2:MVD gene [nucleoplasm]
The MVD gene is transcribed to yield mRNA and the mRNA is translated to yield protein.
SREBF1A (SREBP1A) and SREBF2 (SREBP2) bind the promoter of the Diphosphomevalonate Decarboxylase (DMVD) gene and enhance transcription (Sakakura et al. 2001, Reed et al. 2008, reviewed in Horton et al. 2002).
PMID: 8626466

Step 15: SREBP1A,2 binds the GGPS1 promoter
SP1 + GGPS1 gene + NF-Y + SREBP1A,2 dimer → SREBP1A,2:NF-Y:SP1:GGPS1 gene
Takes place in: nucleoplasm
SREBP1A (SREBF1A) or SREBP2, together with NF-Y and SP1, bind and transactivate the promoter of the GGPS1 gene (Reed et al. 2008).
Where:
  SREBP1A,2:NF-Y:SP1:GGPS1 gene = complex of SP1, GGPS1 gene, NF-Y, SREBP1A,2 dimer
PMID: 18654640
Follows, from another pathway: SREBP1A,1C,2:Importin beta-1 dissociates
Leads to: step 16

Step 16: Expression of Geranylgeranyl Pyrophosphate Synthase (GGPS1)
GGPS1 gene [nucleoplasm] → GGPS1 [cytosol]
Activated by: SREBP1A,2:NF-Y:SP1:GGPS1 gene [nucleoplasm]
The GGPS1 gene is transcribed to yield mRNA and the mRNA is translated to yield protein.
SREBF1A (SREBP1A) and SREBF2 (SREBP2) bind the promoter of the Geranylgeranyl pyrophosphate synthase gene (GGPS1) and enhance transcription (Sakakura et al. 2001, Reed et al. 2008, reviewed in Horton et al. 2002)
PMID: 18726356

Step 17: SREBP1A,2 binds the IDI1 promoter
SP1 + NF-Y + IDI1 gene + SREBP1A,2 dimer → SREBP1A,2:NF-Y:SP1:IDI1 gene
Takes place in: nucleoplasm
SREBP1A (SREBF1A) or SREBP2, together with NF-Y and SP1, bind and transactivate the promoter of the IDI1 gene (Reed et al. 2008).
Where:
  SREBP1A,2:NF-Y:SP1:IDI1 gene = complex of SP1, NF-Y, IDI1 gene, SREBP1A,2 dimer
PMID: 18654640
Follows, from another pathway: SREBP1A,1C,2:Importin beta-1 dissociates
Leads to: step 18

Step 18: Expression of Isopentenyl-diphosphate Delta-isomerase 1 (IDI1)
IDI1 gene [nucleoplasm] → IDI1 [cytosol]
Activated by: SREBP1A,2:NF-Y:SP1:IDI1 gene [nucleoplasm]
The IDI1 gene is transcribed to yield mRNA and the mRNA is translated to yield protein.
SREBF1A (SREBP1A) and SREBF2 (SREBP2) bind the promoter of the Isopentenyl-diphosphate Delta-isomerase 1 (IDI1) gene and enhance transcription (Sakakura et al. 2001, Reed et al. 2008, reviewed in Horton et al. 2002).
PMID: 8020941

Step 19: SREBP1A,1C binds the ACACB promoter
SREBP1A,1C dimer + SP1 + ACACB gene → SREBP1A,1C:ACACB gene
Takes place in: nucleoplasm
SREBP1A (SREBF1A) or SREBP1C, together with SP1, bind and transactivate promoter II of the ACACB gene in human HepG2 cells (Oh et al. 2003).
Where:
  SREBP1A,1C:ACACB gene = complex of SREBP1A,1C dimer, SP1, ACACB gene
PMID: 12764144
Follows, from another pathway: SREBP1A,1C,2:Importin beta-1 dissociates
Leads to: step 20

Step 20: Expression of Acetyl CoA Carboxylase 2 (ACACB, ACC2)
ACACB gene [nucleoplasm] → ACACB [cytosol]
Activated by: SREBP1A,1C:ACACB gene [nucleoplasm]
The ACACB gene is transcribed to yield mRNA and the mRNA is translated to yield protein.
As inferred from rat, SREBF1 binds promoter II of the Acetyl-CoA carboxylase 2 gene (ACACB, ACC2) and enhances transcription (Oh et al. 2003).
PMID: 9099716

Step 21: SREBP1A,2 binds the MVK promoter
SP1 + NF-Y + MVK gene + SREBP1A,2 dimer → SREBP1A,2:NF-Y:SP1:MVK gene
Takes place in: nucleoplasm
SREBP1A (SREBF1A) or SREBP2, together with NF-Y and SP1, bind and transactivate the promoter of the MVK gene (Reed et al. 2008).
Where:
  SREBP1A,2:NF-Y:SP1:MVK gene = complex of SP1, NF-Y, MVK gene, SREBP1A,2 dimer
PMID: 18654640
Follows, from another pathway: SREBP1A,1C,2:Importin beta-1 dissociates
Leads to: step 22

Step 22: Expression of Mevalonate Kinase (MVK)
MVK gene [nucleoplasm] → MVK [cytosol]
Activated by: SREBP1A,2:NF-Y:SP1:MVK gene [nucleoplasm]
The MVK gene is transcribed to yield mRNA and the mRNA is translated to yield protein.
SREBF1A (SREBP1A) and SREBF2 (SREBP2) bind the promoter of the Mevalonate kinase (MVK) gene and enhance transcription (Sakakura et al. 2001, Reed et al. 2008, reviewed in Horton et al. 2002).
PMID: 1377680

Step 23: SREBP1A,1C,2 binds the HMGCS1 promoter
HMGCS1 gene + NF-Y + SREBP1A,1C,2 dimer → SREBP1A,1C,2:NF-Y:HMGCS1 gene
Takes place in: nucleoplasm
SREBP1A/1C/2 (SREBF1A/1C/2), together with NF-Y, bind and transactivate the promoter of the HMGCS1 gene (Maeda et al. 1998, Pai et al. 1998, Amemiya-Kudo et al. 2002, Reed et al. 2008). SREBP1A and SREBP2 activate HMGCS1 equally (Pai et al. 1998).
Where:
  SREBP1A,1C,2:NF-Y:HMGCS1 gene = complex of HMGCS1 gene, NF-Y, SREBP1A,1C,2 dimer
PMID: 18654640, 9604010, 9748295, 12177166
Follows, from another pathway: SREBP1A,1C,2:Importin beta-1 dissociates
Leads to: step 24

Step 24: Expression of Hydroxymethylglutaryl coenzyme A synthase (HMGCS1)
HMGCS1 gene [nucleoplasm] → HMGCS1 [cytosol]
Activated by: SREBP1A,1C,2:NF-Y:HMGCS1 gene [nucleoplasm] | PPARA:RXRA Coactivator complex [nucleoplasm]
The HMGCS1 gene is transcribed to yield mRNA and the mRNA is translated to yield protein.
PMID: 19088433, 12177166
Follows, from another pathway: Fatty acid ligands activate PPARA

Step 25: SREBP1A,2 binds the PMVK promoter
SP1 + NF-Y + SREBP1A,2 dimer + PMVK gene → SREBP1A,2:NF-Y:SP1:PMVK gene
Takes place in: nucleoplasm
SREBP1A (SREBF1A) or SREBP2, together with NF-Y and SP1, bind and transactivate the promoter of the PMVK gene (Reed et al. 2008).
Where:
  SREBP1A,2:NF-Y:SP1:PMVK gene = complex of SP1, NF-Y, SREBP1A,2 dimer, PMVK gene
PMID: 18654640
Follows, from another pathway: SREBP1A,1C,2 binds Importin beta-1
Leads to: step 26

Step 26: Expression of Phosphomevalonate Kinase (PMVK)
PMVK gene [nucleoplasm] → PMVK [cytosol]
Activated by: SREBP1A,2:NF-Y:SP1:PMVK gene [nucleoplasm]
The PMVK gene is transcribed to yield mRNA and the mRNA is translated to yield protein.
SREBF1A (SREBP1A) and SREBF2 (SREBP2) bind the promoter of the Phosphomevalonate kinase (PMVK) gene and enhance transcription (Sakakura et al. 2001, Reed et al. 2008, reviewed in Horton et al. 2002).
PMID: 8663599

Step 27: SREBP1A,2 binds the SQLE promoter
SQLE gene + NF-Y + SREBP1A,2 dimer → SREBP1A,2:SQLE gene
Takes place in: nucleoplasm
SREBP1A (SREBF1A) or SREBP2 binds and transactivates the promoter of the SQLE gene (Reed et al. 2008). The promoter also contains a consensus binding site for NF-Y (Nagai et al. 2002).
Where:
  SREBP1A,2:SQLE gene = complex of SQLE gene, NF-Y, SREBP1A,2 dimer
PMID: 18559965, 12083769
Follows, from another pathway: SREBP1A,1C,2:Importin beta-1 dissociates
Leads to: step 28

Step 28: Expression of Squalene Monooxygenase (SQLE)
SQLE gene [nucleoplasm] → SQLE [endoplasmic reticulum membrane]
Activated by: SREBP1A,2:SQLE gene [nucleoplasm]
The SQLE gene is transcribed to yield mRNA and the mRNA is translated to yield protein.
SREBF1A (SREBP1A) and SREBF2 (SREBP2) bind the promoter of the Squalene Monooxygenase (SQLE) gene and enhance transcription (Sakakura et al. 2001, Nagai et al. 2002, Murphy et al. 2006, Reed et al. 2008, reviewed in Horton et al. 2002).
PMID: 8626488

Step 29: SREBP1A,2 binds the LSS promoter
LSS gene + SREBP1A,2 dimer → SREBP1A,2:LSS gene
Takes place in: nucleoplasm
SREBP1A (SREBF1A) or SREBP2 binds and transactivates the promoter of the LSS gene (Pai et al. 1998, Rome et al. 2008). SREBP1A and SREBP2 activate LSS equally (Pai et al. 1998).
Where:
  SREBP1A,2:LSS gene = complex of LSS gene, SREBP1A,2 dimer
PMID: 18559965, 9748295
Follows, from another pathway: SREBP1A,1C,2:Importin beta-1 dissociates
Leads to: step 30

Step 30: Expression of Lanosterol Synthase (LSS)
LSS gene [nucleoplasm] → LSS [endoplasmic reticulum membrane]
Activated by: SREBP1A,2:LSS gene [nucleoplasm]
The LSS gene is transcribed to yield mRNA and the mRNA is translated to yield protein.
SREBF1A (SREBP1A) and SREBF2 (SREBP2) bind the promoter of the Lanosterol Synthase (LSS) gene and enhance transcription (Pai et al. 1998, Sakakura et al. 2001, Reed et al. 2008, reviewed in Horton et al. 2002).
PMID: 17925399

Step 31: SREBP1A,1C,2 binds the ELOVL6 promoter
ELOVL6 gene + SREBP1A,1C,2 dimer → SREBP1A,1C,2:ELOVL6 gene
Takes place in: nucleoplasm
As inferred from mouse, SREBP1A/1C/2 (SREBF1A/1C/2) binds and transactivates the promoter of the ELOVL6 gene.
Where:
  SREBP1A,1C,2:ELOVL6 gene = complex of ELOVL6 gene, SREBP1A,1C,2 dimer
Follows, from another pathway: SREBP1A,1C,2:Importin beta-1 dissociates
Leads to: step 32

Step 32: Expression of ELOVL6
ELOVL6 gene [nucleoplasm] → ELOVL6 [endoplasmic reticulum membrane]
Activated by: SREBP1A,1C,2:ELOVL6 gene [nucleoplasm]
The ELOVL6 gene is transcribed to yield mRNA and the mRNA is translated to yield protein.
As inferred from mouse, SREBF1A/1C/2 (SREBP1A/1C/2) bind the promoter of the ELOVL6 gene and enhances transcription (Moon et al. 2001, Matsuzaka et al. 2002, Kumadaki et al. 2008).
PMID: 20937905

Step 33: SREBP1A,2 binds the HMGCR promoter
HMGCR gene + NF-Y + SREBP1A,2 dimer → SREBP1A,2:NF-Y:HMGCR gene
Takes place in: nucleoplasm
SREBP1A (SREBF1A) or SREBP2, together with NF-Y, bind and transactivate the promoter of the HMGCR gene (Vallett et al. 1996, Pai et al. 1998, Reed et al. 2008, Rome et al. 2008). SREBP2 activates HMGCR slightly more than does SREBP1A (Pai et al. 1998). SREBP1A/2 binds 2 main sites and 2 auxiliary sites in the HMGCR promoter (Vallett et al. 1996).
Where:
  SREBP1A,2:NF-Y:HMGCR gene = complex of HMGCR gene, NF-Y, SREBP1A,2 dimer
PMID: 18559965, 8647822, 18654640, 9748295
Follows, from another pathway: SREBP1A,1C,2:Importin beta-1 dissociates
Leads to: step 34

Step 34: Expression of 3-Hydroxy-3-methylglutaryl-coenzyme A Reductase (HMGCR)
HMGCR gene [nucleoplasm] → HMGCR-1 [endoplasmic reticulum membrane]
Activated by: SREBP1A,2:NF-Y:HMGCR gene [nucleoplasm] | PPARA:RXRA Coactivator complex [nucleoplasm]
Inhibited by: MTF1 dimer:12Zn2+:HMGCR gene [nucleoplasm]
The HMGCR gene is transcribed to yield mRNA and the mRNA is translated to yield protein.
Where:
  MTF1 dimer:12Zn2+:HMGCR gene = complex of HMGCR gene, MTF1 dimer:12Zn2+
  MTF1 dimer:12Zn2+ = complex of 2 MTF1:6Zn2+
  MTF1:6Zn2+ = complex of MTF1, 6 Zn2+
PMID: 8647822
Follows, from another pathway: Fatty acid ligands activate PPARA

Step 35: SREBP1A,1C,2 binds the FDPS promoter
NF-Y + FDPS gene + SREBP1A,1C,2 dimer → SREBP1A,1C,2:NF-Y:FDPS gene
Takes place in: nucleoplasm
SREBP1A/1C/2 (SREBF1A/1C/2), together with NF-Y, bind and transactivate the promoter of the FDPS gene (Ericsson et al. 1996, Pai et al. 1998, Amemiya-Kudo et al. 2002, Reed et al. 2008, Rome et al. 2008, Ishimoto et al. 2010). The binding of NF-Y synergistically enhances the binding of SREBP1 (Ericsson et al. 1996). SREBP1A activates FDPS more strongly than does SREBP2 or SREBP1C (Amemiya-Kudo et al. 2002).
Where:
  SREBP1A,1C,2:NF-Y:FDPS gene = complex of NF-Y, FDPS gene, SREBP1A,1C,2 dimer
PMID: 18559965, 18654640, 9748295, 12177166, 20450493, 8798690
Follows, from another pathway: SREBP1A,1C,2:Importin beta-1 dissociates
Leads to: step 36

Step 36: Expression of Farnesyl Diphosphate Synthase (FDPS)
FDPS gene [nucleoplasm] → FDPS [cytosol]
Activated by: SREBP1A,1C,2:NF-Y:FDPS gene [nucleoplasm]
The FDPS gene is transcribed to yield mRNA and the mRNA is translated to yield protein.
SREBF1A/1C/2 (SREBP1A/1C/2) and NF-Y bind the promoter of the Farnesyl Diphosphate Synthase (FDPS) gene and activate transcription (Ericsson et al. 1996, Jackson et al. 1996, Horton et al. 1998, Pai et al. 1998, Sakakura 2001, Amemiya-Kudo et al. 2002, Reed et al. 2008, Ishimoto et al. 2010, reviewed in Horton et al. 2002).
PMID: 1968462

Step 37: SREBP1A,1C binds the SCD gene
SREBP1A,1C dimer + SCD gene → SREBP1A,1C:SCD gene
Takes place in: nucleoplasm
SREBF1A (SREBP1A) and SREBF1C (SREBP1C) bind the promoter of the Stearoyl CoA Desaturase 1 (SCD1) gene and enhance transcription (Pai et al. 1998, Shimao et al. 1999, Tabor et al. 1999, Bene et al. 2001, reviewed in Horton et al. 2002).
Where:
  SREBP1A,1C:SCD gene = complex of SREBP1A,1C dimer, SCD gene
PMID: 10585467, 18654640, 11994399, 10400691, 11414710
Follows, from another pathway: SREBP1A,1C,2:Importin beta-1 dissociates
Leads to: step 38

Step 38: Expression of Acyl-CoA Desaturase (Stearoyl CoA Desaturase, SCD)
SCD gene [nucleoplasm] → SCD [endoplasmic reticulum membrane]
Activated by: SREBP1A,1C:SCD gene [nucleoplasm]
The SCD gene is transcribed to yield mRNA (Li et al. 1994) and the mRNA is translated to yield protein. The SREBP1A (SREBF1A) and SREBP1C (SREBF1C) transcription factors bind the promoter of the SCD gene and activate transcription in response to low cellular cholesterol (Tabor et al. 1999, Bee et al. 2001).
SREBF1A (SREBP1A) and SREBF1C (SREBP1C) bind the promoter of the Stearoyl CoA Desaturase 1 (SCD1) gene and enhance transcription (Shimano et al. 1996, Pai et al. 1998, Shimao et al. 1999, Tabor et al. 1999, Bene et al. 2001, reviewed in Horton et al. 2002).
PMID: 7909540, 10400691, 11414710

Step 39: SREBP1A,1C,2 binds the ACACA promoter
SREBP1A,1C dimer + ACACA gene → SREBP1A,1C:ACACA gene
Takes place in: nucleoplasm
SREBP1A (SREBF1A) or SREBP1C bind two sites in the promoter of the ACACA gene (Magana et al. 1997, Rome et al. 2008). Each site is required for activation of transcription.
Where:
  SREBP1A,1C:ACACA gene = complex of SREBP1A,1C dimer, ACACA gene
PMID: 18559965, 9300785
Follows, from another pathway: SREBP1A,1C,2:Importin beta-1 dissociates
Leads to: step 40

Step 40: Expression of Acetyl CoA Carboxylase 1 (ACACA, ACC1)
ACACA gene [nucleoplasm] → ACACA [cytosol]
Activated by: SREBP1A,1C:ACACA gene [nucleoplasm]
The ACACA gene is transcribed to yield mRNA and the mRNA is translated to yield protein.
SREBF1A (SREBP1A) and SREBF1C (SREBP1C) bind the promoter of the Acetyl-CoA carboxylase 1 (ACACA, ACC1) gene and enhance transcription (Shimano et al. 1996, Magana et al. 1997, Shimano et al. 1997, Shimano et al. 1999, Rome et al. 2008, reviewed in Horton et al. 2002).
PMID: 7732023

Step 41: SREBP1A,2 binds the SC5DL promoter
NF-Y + SC5DL gene + SREBP1A,2 dimer → SREBP1A,2:NF-Y:SC5DL gene
Takes place in: nucleoplasm
SREBP1A (SREBF1A) or SREBP2, together with NF-Y, bind and transactivate the promoter of the SC5DL gene (Reed et al. 2008, Rome et al. 2008).
Where:
  SREBP1A,2:NF-Y:SC5DL gene = complex of NF-Y, SC5DL gene, SREBP1A,2 dimer
PMID: 18559965, 18654640
Follows, from another pathway: SREBP1A,1C,2:Importin beta-1 dissociates
Leads to: step 42

Step 42: Expression of Lathosterol Oxidase (SC5D, SC5DL)
SC5DL gene [nucleoplasm] → SC5D [endoplasmic reticulum membrane]
Activated by: SREBP1A,2:NF-Y:SC5DL gene [nucleoplasm]
The SC5D gene is transcribed to yield mRNA and the mRNA is translated to yield protein.
SREBF1A (SREBP1A) and SREBF2 (SREBP2) bind the promoter of the Lathosterol oxidase gene (SC5D) and enhance transcription (Sakakura et al. 2001, Reed et al. 2008, reviewed in Horton et al. 2002).
PMID: 8976377

Participating genes (42): ACACA, ACACB, CARM1, CHD9, CREBBP, CYP51A1, DHCR7, ELOVL6, FASN, FDFT1, FDPS, GGPS1, GPAM, HELZ2, HMGCR, HMGCS1, IDI1, LSS, MED1, MTF1, MVD, MVK, NCOA1, NCOA2, NCOA6, NFYA, NFYB, NFYC, PMVK, PPARA, RXRA, SC5D, SCD, SMARCD3, SP1, SQLE, SREBF1, SREBF2, TBL1X, TBL1XR1, TGS1, TM7SF2

These steps make up the pathway: Activation of gene expression by SREBF (SREBP)
Reactome R-HSA-2426168; GO: regulation of lipid metabolic process (GO:0019216)

Part of: Regulation of cholesterol biosynthesis by SREBP (SREBF)

After transiting to the nucleus SREBPs (SREBP1A/1C/2, SREBFs) bind short sequences, sterol regulatory elements (SREs), in the promoters of target genes (reviewed in Eberle et al. 2004, Weber et al. 2004). SREBPs alone are relatively weak activators of transcription, with SREBP1C being significantly weaker than SREBP1A or SREBP2. In combination with other transcription factors such as SP1 and NF-Y the SREBPs are much stronger activators. SREBP1C seems to more specifically target genes involved in fatty acid synthesis while SREBP2 seems to target genes involved in cholesterol synthesis (Pai et al. 1998).
PMID: 15457548, 9748295, 15589694